SBML model, repository COVID-19-Causal-Reasoning/CovidPathways: Virus_replication_cycle_stable

Organism: Severe acute respiratory syndrome coronavirus 2


Species
- ACE2:SPIKE complex_complex_EPITHELIAL CELL: symbol csa430; levels 0-1
- Nucleocapsid_complex_SARS-CoV-2: symbol csa352; levels 0-1; fixed; GO:0019013
- Nucleocapsid_complex_SARS-CoV-2: symbol csa357; levels 0-1; GO:0019013
- Nucleocapsid_complex_SARS-CoV-2: symbol csa366; levels 0-1; fixed; GO:0019013
- Nucleocapsid_complex_SARS-CoV-2: symbol csa370; levels 0-1; fixed; GO:0019013
- ACE2:SPIKE complex_complex_EPITHELIAL CELL: symbol csa368; levels 0-1
- Nucleocapsid_complex_EPITHELIAL CELL: symbol csa369; levels 0-1; GO:0019013
- Nucleocapsid_complex_SARS-CoV-2: symbol csa371; levels 0-1; fixed; GO:0019013
- Replication transcription complex:N oligomer_complex: symbol csa398; levels 0-1
- Nucleocapsid_complex_SARS-CoV-2: symbol csa387; levels 0-1; GO:0019013
- Nucleocapsid_complex_SARS-CoV-2: symbol csa389; levels 0-1; GO:0019013
- Nucleocapsid_complex_SARS-CoV-2: symbol csa391; levels 0-1; GO:0019013
- Nucleocapsid_complex_ER-GOLGI INTERMEDIATE COMPLEX: symbol csa397; levels 0-1; GO:0019013
- Replication transcription complex_complex: symbol csa410; levels 0-1
- Host translation complex_complex_EPITHELIAL CELL: symbol csa427; levels 0-1; fixed; GO:0070992
- Host translation complex_complex_ROUGH ENDOPLASMIC RETICULUM: symbol csa428; levels 0-1; fixed; GO:0070992
- Host translation complex_complex_EPITHELIAL CELL: symbol csa429; levels 0-1; fixed; GO:0070992
- ACE2:SPIKE complex_complex_SARS-CoV-2: symbol csa431; levels 0-1; fixed
- Nucleocapsid_complex_SARS-CoV-2: symbol csa432; levels 0-1; fixed; GO:0019013
- Double-membrane vesicle_complex: symbol csa438; levels 0-1; GO:0039718
- Endoplasmic reticulum_complex: symbol csa439; levels 0-1; fixed; GO:0005783
- ACE2_EPITHELIAL CELL: symbol sa1462; levels 0-1; fixed
- S1: symbol sa1516; levels 0-1; fixed; InterPro IPR002551
- CTSB: symbol sa1524; levels 0-1; fixed
- CTSL: symbol sa1525; levels 0-1; fixed
- TMPRSS2: symbol sa1537; levels 0-1; fixed
- ACE2_EPITHELIAL CELL: symbol sa1545; levels 0-1; fixed
- S2_EPITHELIAL CELL: symbol sa1601; levels 0-1; InterPro IPR002552
- (+)ss gRNA_rna_EPITHELIAL CELL: symbol sa1675; levels 0-1; refseq NC_045512
- N_EPITHELIAL CELL: symbol sa1685; levels 0-1; UniProt P0DTC9 N
- M_ROUGH ENDOPLASMIC RETICULUM: symbol sa1686; levels 0-1; UniProt P0DTC5
- E_ROUGH ENDOPLASMIC RETICULUM: symbol sa1687; levels 0-1; UniProt P0DTC4 E
- S_ROUGH ENDOPLASMIC RETICULUM: symbol sa1688; levels 0-1; UniProt P0DTC2 S
- pp1a: symbol sa1789; levels 0-1; UniProt P0DTC1
- pp1ab: symbol sa1790; levels 0-1; UniProt P0DTD1 rep
- M_SARS-CoV-2: symbol sa1857; levels 0-1; UniProt P0DTC5
- E_SARS-CoV-2: symbol sa1858; levels 0-1; UniProt P0DTC4 E
- S_SARS-CoV-2: symbol sa1859; levels 0-1; UniProt P0DTC2 S
- N_EPITHELIAL CELL: symbol sa1667; levels 0-1; fixed; UniProt P0DTC9 N
- Orf3a_ROUGH ENDOPLASMIC RETICULUM: symbol sa1873; levels 0-1; UniProt P0DTC3
- Orf6_ROUGH ENDOPLASMIC RETICULUM: symbol sa1874; levels 0-1; UniProt P0DTC6
- Orf7a_ROUGH ENDOPLASMIC RETICULUM: symbol sa1875; levels 0-1; UniProt P0DTC7
- Orf7b_ROUGH ENDOPLASMIC RETICULUM: symbol sa1876; levels 0-1; UniProt P0DTD8
- Orf14_ROUGH ENDOPLASMIC RETICULUM: symbol sa1877; levels 0-1; UniProt P0DTD3
- Orf9b_ROUGH ENDOPLASMIC RETICULUM: symbol sa1878; levels 0-1; UniProt P0DTD2
- Orf8_ROUGH ENDOPLASMIC RETICULUM: symbol sa1879; levels 0-1; UniProt P0DTC8
- N_EPITHELIAL CELL: symbol sa1887; levels 0-1; UniProt P0DTC9 N
- M_ER-GOLGI INTERMEDIATE COMPLEX: symbol sa1891; levels 0-1; UniProt P0DTC5
- E_ER-GOLGI INTERMEDIATE COMPLEX: symbol sa1892; levels 0-1; UniProt P0DTC4 E
- S_ER-GOLGI INTERMEDIATE COMPLEX: symbol sa1893; levels 0-1; UniProt P0DTC2 S
- FURIN: symbol sa1921; levels 0-1; fixed
- N (+)ss sgmRNA_rna: symbol sa1962; levels 0-1; fixed; GeneID 43740575
- Orf7a_SARS-CoV-2: symbol sa1986; levels 0-1; UniProt P0DTC7
- Orf7a_SARS-CoV-2: symbol sa1996; levels 0-1; fixed; UniProt P0DTC7
- M_SARS-CoV-2: symbol sa1997; levels 0-1; fixed; UniProt P0DTC5
- E_SARS-CoV-2: symbol sa1998; levels 0-1; fixed; UniProt P0DTC4 E
- S_SARS-CoV-2: symbol sa1999; levels 0-1; fixed; UniProt P0DTC2 S
- Orf7a_SARS-CoV-2: symbol sa2001; levels 0-1; fixed; UniProt P0DTC7
- M_SARS-CoV-2: symbol sa2002; levels 0-1; fixed; UniProt P0DTC5
- E_SARS-CoV-2: symbol sa2003; levels 0-1; fixed; UniProt P0DTC4 E
- S_SARS-CoV-2: symbol sa2004; levels 0-1; fixed; UniProt P0DTC2 S
- Orf7a_SARS-CoV-2: symbol sa2006; levels 0-1; fixed; UniProt P0DTC7
- M_SARS-CoV-2: symbol sa2007; levels 0-1; fixed; UniProt P0DTC5
- E_SARS-CoV-2: symbol sa2008; levels 0-1; fixed; UniProt P0DTC4 E
- S_SARS-CoV-2: symbol sa2009; levels 0-1; fixed; UniProt P0DTC2 S
- Orf7a_SARS-CoV-2: symbol sa2011; levels 0-1; fixed; UniProt P0DTC7
- E_SARS-CoV-2: symbol sa2013; levels 0-1; fixed; UniProt P0DTC4 E
- E_SARS-CoV-2: symbol sa2019; levels 0-1; fixed; UniProt P0DTC4 E
- M_SARS-CoV-2: symbol sa2020; levels 0-1; fixed; UniProt P0DTC5
- Orf7a_SARS-CoV-2: symbol sa2021; levels 0-1; fixed; UniProt P0DTC7
- E_SARS-CoV-2: symbol sa2023; levels 0-1; fixed; UniProt P0DTC4 E
- M_SARS-CoV-2: symbol sa2024; levels 0-1; fixed; UniProt P0DTC5
- Orf7a_SARS-CoV-2: symbol sa2025; levels 0-1; fixed; UniProt P0DTC7
- M_SARS-CoV-2: symbol sa2038; levels 0-1; fixed; UniProt P0DTC5
- E_SARS-CoV-2: symbol sa2039; levels 0-1; fixed; UniProt P0DTC4 E
- S_SARS-CoV-2: symbol sa2040; levels 0-1; fixed; UniProt P0DTC2 S
- Orf7a_SARS-CoV-2: symbol sa2044; levels 0-1; fixed; UniProt P0DTC7
- M_SARS-CoV-2: symbol sa2045; levels 0-1; fixed; UniProt P0DTC5
- E_SARS-CoV-2: symbol sa2046; levels 0-1; fixed; UniProt P0DTC4 E
- Orf7a_SARS-CoV-2: symbol sa2048; levels 0-1; fixed; UniProt P0DTC7
- M_SARS-CoV-2: symbol sa2049; levels 0-1; fixed; UniProt P0DTC5
- E_SARS-CoV-2: symbol sa2050; levels 0-1; fixed; UniProt P0DTC4 E
- Orf7a_SARS-CoV-2: symbol sa2060; levels 0-1; fixed; UniProt P0DTC7
- M_SARS-CoV-2: symbol sa2061; levels 0-1; fixed; UniProt P0DTC5
- E_SARS-CoV-2: symbol sa2062; levels 0-1; fixed; UniProt P0DTC4 E
- S2_EPITHELIAL CELL: symbol sa2063; levels 0-1; InterPro IPR002552
- E_EPITHELIAL CELL: symbol sa2065; levels 0-1; fixed; UniProt P0DTC4 E
- M_EPITHELIAL CELL: symbol sa2066; levels 0-1; fixed; UniProt P0DTC5
- Orf7a_EPITHELIAL CELL: symbol sa2067; levels 0-1; fixed; UniProt P0DTC7
- Orf7a (+)ss sgmRNA_rna: symbol sa2105; levels 0-1; fixed
- Orf7b (+)ss sgmRNA_rna: symbol sa2106; levels 0-1; fixed
- Orf8 (+)ss sgmRNA_rna: symbol sa2107; levels 0-1; fixed
- Orf9b (+)ss sgmRNA_rna: symbol sa2109; levels 0-1; fixed
- Orf14 (+)ss sgmRNA_rna: symbol sa2110; levels 0-1; fixed
- E (+)ss sgmRNA_rna: symbol sa2111; levels 0-1; fixed
- S (+)ss sgmRNA_rna: symbol sa2112; levels 0-1; fixed
- M (+)ss sgmRNA_rna: symbol sa2113; levels 0-1; fixed
- Orf7a_ENDOSOME: symbol sa2114; levels 0-1; fixed; UniProt P0DTC7
- M_ENDOSOME: symbol sa2116; levels 0-1; fixed; UniProt P0DTC5
- (+)ss gRNA_rna_EPITHELIAL CELL: symbol sa2153; levels 0-1; fixed; refseq NC_045512
- Orf7a_SARS-CoV-2: symbol sa2037; levels 0-1; fixed; UniProt P0DTC7
- M_SARS-CoV-2: symbol sa2171; levels 0-1; fixed; UniProt P0DTC5
- E_ENDOSOME: symbol sa2115; levels 0-1; fixed; UniProt P0DTC4 E
- S2_SARS-CoV-2: symbol sa2052; levels 0-1; InterPro IPR002552
- S_SARS-CoV-2: symbol sa2173; levels 0-1; fixed; UniProt P0DTC2 S
- S_SARS-CoV-2: symbol sa2178; levels 0-1; fixed; UniProt P0DTC2 S
- Orf7a_SARS-CoV-2: symbol sa2183; levels 0-1; fixed; UniProt P0DTC7
- E_SARS-CoV-2: symbol sa2184; levels 0-1; fixed; UniProt P0DTC4 E
- M_SARS-CoV-2: symbol sa2185; levels 0-1; fixed; UniProt P0DTC5
- S2_SARS-CoV-2: symbol sa2188; levels 0-1; InterPro IPR002552
- Nsp12: symbol sa2197; levels 0-1; fixed
- Nsp13: symbol sa2198; levels 0-1
- Nsp16: symbol sa2199; levels 0-1; fixed
- Nsp10_EPITHELIAL CELL: symbol sa2200; levels 0-1; fixed
- Nsp9_EPITHELIAL CELL: symbol sa2201; levels 0-1; fixed
- Nsp8_EPITHELIAL CELL: symbol sa2202; levels 0-1; fixed
- Nsp7_EPITHELIAL CELL: symbol sa2203; levels 0-1; fixed
- Nsp6_Endoplasmic reticulum: symbol sa2204; levels 0-1; fixed
- Nsp15: symbol sa2205; levels 0-1; fixed
- Nsp14: symbol sa2206; levels 0-1; fixed
- pp1a Nsp3-11_Endoplasmic reticulum: symbol sa2220; levels 0-1; UniProt P0DTC1
- pp1ab Nsp3-16_Endoplasmic reticulum: symbol sa2221; levels 0-1; UniProt P0DTD1 rep
- pp1a Nsp6-11: symbol sa2224; levels 0-1; UniProt P0DTC1
- Nsp3: symbol sa2222; levels 0-1
- Nsp4: symbol sa2228; levels 0-1
- pp1ab nsp6-16: symbol sa2229; levels 0-1; UniProt P0DTD1 rep
- Host translation_phenotype_EPITHELIAL CELL: symbol sa2237; levels 0-1; GO:0006412
- ACE2_EPITHELIAL CELL: symbol sa2238; levels 0-1; fixed
- pp1a Nsp3-11_Endoplasmic reticulum: symbol sa2240; levels 0-1; UniProt P0DTD1 rep
- Nsp5_EPITHELIAL CELL: symbol sa2241; levels 0-1; fixed
- Nsp3-4_glycosylated_Endoplasmic reticulum: symbol sa2243; levels 0-1; fixed
- pp1ab Nsp3-16_Endoplasmic reticulum: symbol sa2244; levels 0-1; UniProt P0DTD1 rep
- Orf7a_ER-GOLGI INTERMEDIATE COMPLEX: symbol sa2245; levels 0-1; UniProt P0DTC7
- Orf6_ER-GOLGI INTERMEDIATE COMPLEX: symbol sa2246; levels 0-1; UniProt P0DTC6
- Orf3a_ER-GOLGI INTERMEDIATE COMPLEX: symbol sa2247; levels 0-1; UniProt P0DTC3
- Orf8_ER-GOLGI INTERMEDIATE COMPLEX: symbol sa2248; levels 0-1; UniProt P0DTC8
- Orf9b_ER-GOLGI INTERMEDIATE COMPLEX: symbol sa2249; levels 0-1; UniProt P0DTD2
- Orf14_ER-GOLGI INTERMEDIATE COMPLEX: symbol sa2250; levels 0-1; UniProt P0DTD3
- Orf7b_ER-GOLGI INTERMEDIATE COMPLEX: symbol sa2251; levels 0-1; UniProt P0DTD8
- Orf6  (+)ss sgmRNA_rna: symbol sa2108; levels 0-1; fixed
- Orf3a (+)ss sgmRNA_rna: symbol sa2104; levels 0-1; fixed
- cellular response to exogenous dsRNA_phenotype: symbol sa2291; levels 0-1; GO:0071360
- M (-)ss sgmRNA_rna_DOUBLE-MEMBRANE VESICLE: symbol sa2292; levels 0-1
- E (-)ss sgmRNA_rna_DOUBLE-MEMBRANE VESICLE: symbol sa2294; levels 0-1
- S (-)ss sgmRNA_rna_DOUBLE-MEMBRANE VESICLE: symbol sa2295; levels 0-1
- Orf7a (-)ss sgmRNA_rna_DOUBLE-MEMBRANE VESICLE: symbol sa2296; levels 0-1
- Orf6 (-)ss sgmRNA_rna_DOUBLE-MEMBRANE VESICLE: symbol sa2297; levels 0-1
- Orf3a (-)ss sgmRNA_rna_DOUBLE-MEMBRANE VESICLE: symbol sa2298; levels 0-1
- Orf8 (-)ss sgmRNA_rna_DOUBLE-MEMBRANE VESICLE: symbol sa2299; levels 0-1
- Orf9b (-)ss sgmRNA_rna_DOUBLE-MEMBRANE VESICLE: symbol sa2300; levels 0-1
- Orf14 (-)ss sgmRNA_rna_DOUBLE-MEMBRANE VESICLE: symbol sa2301; levels 0-1
- Orf7b (-)ss sgmRNA_rna_DOUBLE-MEMBRANE VESICLE: symbol sa2302; levels 0-1
- (-)ss gRNA_rna_DOUBLE-MEMBRANE VESICLE: symbol sa2314; levels 0-1; refseq NC_045512
- Orf7b (-)ss sgmRNA_rna_EPITHELIAL CELL: symbol sa2318; levels 0-1
- Orf14 (-)ss sgmRNA_rna_EPITHELIAL CELL: symbol sa2319; levels 0-1; fixed
- Orf9b (-)ss sgmRNA_rna_EPITHELIAL CELL: symbol sa2320; levels 0-1; fixed
- Orf8 (-)ss sgmRNA_rna_EPITHELIAL CELL: symbol sa2321; levels 0-1; fixed
- Orf3a (-)ss sgmRNA_rna_EPITHELIAL CELL: symbol sa2322; levels 0-1; fixed
- Orf6 (-)ss sgmRNA_rna_EPITHELIAL CELL: symbol sa2323; levels 0-1; fixed
- Orf7a (-)ss sgmRNA_rna_EPITHELIAL CELL: symbol sa2324; levels 0-1; fixed
- S (-)ss sgmRNA_rna_EPITHELIAL CELL: symbol sa2325; levels 0-1; fixed
- E (-)ss sgmRNA_rna_EPITHELIAL CELL: symbol sa2326; levels 0-1; fixed; GeneID 43740570
- M (-)ss sgmRNA_rna_EPITHELIAL CELL: symbol sa2327; levels 0-1; fixed; GeneID 43740571
- ds gRNA_rna: symbol sa2342; levels 0-1; refseq NC_045512
- M ds sgmRNA_rna: symbol sa2343; levels 0-1
- E ds sgmRNA_rna: symbol sa2344; levels 0-1
- S ds sgmRNA_rna: symbol sa2345; levels 0-1
- Orf7a ds sgmRNA_rna: symbol sa2346; levels 0-1
- Orf6 ds sgmRNA_rna: symbol sa2347; levels 0-1
- Orf3a ds sgmRNA_rna: symbol sa2348; levels 0-1
- Orf8 ds sgmRNA_rna: symbol sa2349; levels 0-1
- Orf9b ds sgmRNA_rna: symbol sa2350; levels 0-1
- Orf14 ds sgmRNA_rna: symbol sa2351; levels 0-1
- Orf7b ds sgmRNA_rna: symbol sa2352; levels 0-1
- N ds sgmRNA_rna: symbol sa2354; levels 0-1
- N (-)ss sgmRNA_rna: symbol sa2355; levels 0-1
- Nsp1_EPITHELIAL CELL: symbol sa2216; levels 0-1; fixed
- Nsp2_EPITHELIAL CELL: symbol sa2217; levels 0-1; fixed
- Nsp1_EPITHELIAL CELL: symbol sa2356; levels 0-1; fixed
- Nsp2_EPITHELIAL CELL: symbol sa2357; levels 0-1; fixed
- Host translation_phenotype_EPITHELIAL CELL: symbol sa2358; levels 0-1; GO:0006412
- Nsp10_EPITHELIAL CELL: symbol sa2360; levels 0-1; fixed
- Nsp9_EPITHELIAL CELL: symbol sa2361; levels 0-1; fixed
- Nsp8_EPITHELIAL CELL: symbol sa2362; levels 0-1; fixed
- Nsp7_EPITHELIAL CELL: symbol sa2363; levels 0-1; fixed
- Nsp11: symbol sa2364; levels 0-1; fixed
- Nsp3-4_glycosylated_Endoplasmic reticulum: symbol sa2365; levels 0-1; fixed
- Nsp5_EPITHELIAL CELL: symbol sa2366; levels 0-1; fixed
- Nsp6_Endoplasmic reticulum: symbol sa2367; levels 0-1
- N  (-)ss sgmRNA_rna: symbol sa2353; levels 0-1; fixed; GeneID 43740575
- (-)ss gRNA_rna_EPITHELIAL CELL: symbol sa2328; levels 0-1; refseq NC_045512

Logical rules
- ACE2:SPIKE complex_complex_EPITHELIAL CELL (csa430): level 1 if sa1462 = 1; otherwise 0
   inputs: ACE2_EPITHELIAL CELL (sa1462) (activates)
   PMID 32142651, PMID 32094589
- Nucleocapsid_complex_SARS-CoV-2 (csa357): level 1 if csa430 = 1; otherwise 0
   inputs: ACE2:SPIKE complex_complex_EPITHELIAL CELL (csa430) (activates)
   PMID 32142651, PMID 32094589
- ACE2:SPIKE complex_complex_EPITHELIAL CELL (csa368): level 1 if sa2009 = 1; otherwise 0
   inputs: S_SARS-CoV-2 (sa2009) (activates)
   PMID 32142651, PMID 32094589, PMID 32155444
- Nucleocapsid_complex_EPITHELIAL CELL: level 1 if sa1601 = 1 or sa2052 = 1; otherwise 0
   inputs: S2_EPITHELIAL CELL (sa1601) (activates), S2_SARS-CoV-2 (sa2052) (activates)
   PMID 32142651, PMID 32094589, PMID 32047258, PMID 32142651, PMID 32047258
- Replication transcription complex:N oligomer_complex: level 1 if sa1887 = 1 or csa410 = 1; otherwise 0
   inputs: N_EPITHELIAL CELL (sa1887) (activates), Replication transcription complex_complex (activates)
   PMID 28720894
- Nucleocapsid_complex_SARS-CoV-2 (csa387): level 1 if csa389 = 1; otherwise 0
   inputs: Nucleocapsid_complex_SARS-CoV-2 (csa389) (activates)
   PMID 31226023
- Nucleocapsid_complex_SARS-CoV-2 (csa389): level 1 if csa391 = 1; otherwise 0
   inputs: Nucleocapsid_complex_SARS-CoV-2 (csa391) (activates)
   PMID 31226023
- Nucleocapsid_complex_SARS-CoV-2 (csa391): level 1 if csa397 = 1; otherwise 0
   inputs: Nucleocapsid_complex_ER-GOLGI INTERMEDIATE COMPLEX (activates)
   PMID 31226023
- Nucleocapsid_complex_ER-GOLGI INTERMEDIATE COMPLEX: level 1 if csa398 = 1; otherwise 0
   inputs: Replication transcription complex:N oligomer_complex (activates)
   PMID 28720894
- Replication transcription complex_complex: level 1 if sa2200 = 1; otherwise 0
   inputs: Nsp10_EPITHELIAL CELL (sa2200) (activates)
   PMID 11907209, PMID 30632963
- Double-membrane vesicle_complex: level 1 if (sa2228 = 1 or sa2222 = 1 or sa2367 = 1 or sa2204 = 1) and csa439 = 1; otherwise 0
   inputs: Endoplasmic reticulum_complex (activates), Nsp4 (activates), Nsp3 (activates), Nsp6_Endoplasmic reticulum (sa2367) (activates), Nsp6_Endoplasmic reticulum (sa2204) (activates)
   PMID 23943763
- S2_EPITHELIAL CELL (sa1601): level 1 if sa2063 = 1; otherwise 0
   inputs: S2_EPITHELIAL CELL (sa2063) (activates)
   PMID 32047258
- (+)ss gRNA_rna_EPITHELIAL CELL (sa1675): level 1 if csa369 = 1; otherwise 0
   inputs: Nucleocapsid_complex_EPITHELIAL CELL (activates)
   PMID 31226023
   SARS-CoV-2 (+)gRNA: NC_045512.2 N: P0DTC9
- N_EPITHELIAL CELL (sa1685): level 1 if sa1962 = 1 and csa429 = 1; otherwise 0
   inputs: N (+)ss sgmRNA_rna (activates), Host translation complex_complex_EPITHELIAL CELL (csa429) (activates)
- M_ROUGH ENDOPLASMIC RETICULUM: level 1 if sa2113 = 1 and csa428 = 1; otherwise 0
   inputs: M (+)ss sgmRNA_rna (activates), Host translation complex_complex_ROUGH ENDOPLASMIC RETICULUM (activates)
   PMID 31226023, PMID 27712623
- E_ROUGH ENDOPLASMIC RETICULUM: level 1 if sa2111 = 1 and csa428 = 1; otherwise 0
   inputs: E (+)ss sgmRNA_rna (activates), Host translation complex_complex_ROUGH ENDOPLASMIC RETICULUM (activates)
   PMID 31226023, PMID 27712623
- S_ROUGH ENDOPLASMIC RETICULUM: level 1 if sa2112 = 1 and csa428 = 1; otherwise 0
   inputs: S (+)ss sgmRNA_rna (activates), Host translation complex_complex_ROUGH ENDOPLASMIC RETICULUM (activates)
   PMID 31226023, PMID 27712623
- pp1a: level 1 if sa1675 = 1 and csa427 = 1; otherwise 0
   inputs: (+)ss gRNA_rna_EPITHELIAL CELL (sa1675) (activates), Host translation complex_complex_EPITHELIAL CELL (csa427) (activates)
   PMID 31226023, PMID 27712623
- pp1ab: level 1 if sa1675 = 1 and csa427 = 1; otherwise 0
   inputs: (+)ss gRNA_rna_EPITHELIAL CELL (sa1675) (activates), Host translation complex_complex_EPITHELIAL CELL (csa427) (activates)
   PMID 31226023, PMID 27712623
- M_SARS-CoV-2 (sa1857): level 1 if sa1891 = 1; otherwise 0
   inputs: M_ER-GOLGI INTERMEDIATE COMPLEX (activates)
   PMID 31226023
- E_SARS-CoV-2 (sa1858): level 1 if sa1892 = 1; otherwise 0
   inputs: E_ER-GOLGI INTERMEDIATE COMPLEX (activates)
   PMID 31226023
- S_SARS-CoV-2 (sa1859): level 1 if sa1893 = 1; otherwise 0
   inputs: S_ER-GOLGI INTERMEDIATE COMPLEX (activates)
   PMID 31226023
- Orf3a_ROUGH ENDOPLASMIC RETICULUM: level 1 if sa2104 = 1 and csa428 = 1; otherwise 0
   inputs: Orf3a (+)ss sgmRNA_rna (activates), Host translation complex_complex_ROUGH ENDOPLASMIC RETICULUM (activates)
   PMID 31226023, PMID 27712623
- Orf6_ROUGH ENDOPLASMIC RETICULUM: level 1 if sa2108 = 1 and csa428 = 1; otherwise 0
   inputs: Orf6  (+)ss sgmRNA_rna (activates), Host translation complex_complex_ROUGH ENDOPLASMIC RETICULUM (activates)
   PMID 31226023, PMID 27712623
- Orf7a_ROUGH ENDOPLASMIC RETICULUM: level 1 if sa2105 = 1 and csa428 = 1; otherwise 0
   inputs: Orf7a (+)ss sgmRNA_rna (activates), Host translation complex_complex_ROUGH ENDOPLASMIC RETICULUM (activates)
   PMID 31226023, PMID 27712623
- Orf7b_ROUGH ENDOPLASMIC RETICULUM: level 1 if sa2106 = 1 and csa428 = 1; otherwise 0
   inputs: Orf7b (+)ss sgmRNA_rna (activates), Host translation complex_complex_ROUGH ENDOPLASMIC RETICULUM (activates)
   PMID 31226023, PMID 27712623
- Orf14_ROUGH ENDOPLASMIC RETICULUM: level 1 if sa2110 = 1 and csa428 = 1; otherwise 0
   inputs: Orf14 (+)ss sgmRNA_rna (activates), Host translation complex_complex_ROUGH ENDOPLASMIC RETICULUM (activates)
   PMID 31226023, PMID 27712623
- Orf9b_ROUGH ENDOPLASMIC RETICULUM: level 1 if sa2109 = 1 and csa428 = 1; otherwise 0
   inputs: Orf9b (+)ss sgmRNA_rna (activates), Host translation complex_complex_ROUGH ENDOPLASMIC RETICULUM (activates)
   PMID 31226023, PMID 27712623
- Orf8_ROUGH ENDOPLASMIC RETICULUM: level 1 if sa2107 = 1 and csa428 = 1; otherwise 0
   inputs: Orf8 (+)ss sgmRNA_rna (activates), Host translation complex_complex_ROUGH ENDOPLASMIC RETICULUM (activates)
   PMID 31226023, PMID 27712623
- N_EPITHELIAL CELL (sa1887): level 1 if sa1685 = 1; otherwise 0
   inputs: N_EPITHELIAL CELL (sa1685) (activates)
   PMID 28720894
- M_ER-GOLGI INTERMEDIATE COMPLEX: level 1 if sa1686 = 1; otherwise 0
   inputs: M_ROUGH ENDOPLASMIC RETICULUM (activates)
   PMID 31226023
- E_ER-GOLGI INTERMEDIATE COMPLEX: level 1 if sa1687 = 1; otherwise 0
   inputs: E_ROUGH ENDOPLASMIC RETICULUM (activates)
   PMID 31226023
- S_ER-GOLGI INTERMEDIATE COMPLEX: level 1 if sa1688 = 1; otherwise 0
   inputs: S_ROUGH ENDOPLASMIC RETICULUM (activates)
   PMID 31226023
- Orf7a_SARS-CoV-2 (sa1986): level 1 if sa2245 = 1; otherwise 0
   inputs: Orf7a_ER-GOLGI INTERMEDIATE COMPLEX (activates)
   PMID 31226023
- S2_EPITHELIAL CELL (sa2063): level 1 if (sa1921 = 1 or sa1537 = 1) and csa368 = 1; otherwise 0
   inputs: ACE2:SPIKE complex_complex_EPITHELIAL CELL (csa368) (activates), FURIN (activates), TMPRSS2 (activates)
   PMID 32142651, PMID 32362314
- S2_SARS-CoV-2 (sa2052): level 1 if sa2188 = 1; otherwise 0
   inputs: S2_SARS-CoV-2 (sa2188) (activates)
   PMID 32047258
- S2_SARS-CoV-2 (sa2188): level 1 if (sa1524 = 1 or sa1525 = 1) and csa431 = 1; otherwise 0
   inputs: ACE2:SPIKE complex_complex_SARS-CoV-2 (activates), CTSB (activates), CTSL (activates)
   PMID 32142651
- Nsp13: level 1 if sa2229 = 1 and sa2241 = 1; otherwise 0
   inputs: pp1ab nsp6-16 (activates), Nsp5_EPITHELIAL CELL (sa2241) (activates)
   PMID 11907209
- pp1a Nsp3-11_Endoplasmic reticulum (sa2220): level 1 if sa1789 = 1; otherwise 0
   inputs: pp1a (activates)
   PMID 15564471
- pp1ab Nsp3-16_Endoplasmic reticulum (sa2221): level 1 if sa1790 = 1; otherwise 0
   inputs: pp1ab (activates)
   PMID 15564471
- pp1a Nsp6-11: level 1 if sa2240 = 1; otherwise 0
   inputs: pp1a Nsp3-11_Endoplasmic reticulum (sa2240) (activates)
   PMID 21203998, PMID 15564471
- Nsp3: level 1 if sa2243 = 1; otherwise 0
   inputs: Nsp3-4_glycosylated_Endoplasmic reticulum (sa2243) (activates)
   PMID 15564471
- Nsp4: level 1 if sa2365 = 1; otherwise 0
   inputs: Nsp3-4_glycosylated_Endoplasmic reticulum (sa2365) (activates)
   PMID 15564471
- pp1ab nsp6-16: level 1 if sa2244 = 1; otherwise 0
   inputs: pp1ab Nsp3-16_Endoplasmic reticulum (sa2244) (activates)
   PMID 21203998, PMID 15564471
- Host translation_phenotype_EPITHELIAL CELL (sa2237): level 1 if sa2216 = 1; otherwise 0
   inputs: Nsp1_EPITHELIAL CELL (sa2216) (activates)
   PMID 23035226
- pp1a Nsp3-11_Endoplasmic reticulum (sa2240): level 1 if sa2220 = 1; otherwise 0
   inputs: pp1a Nsp3-11_Endoplasmic reticulum (sa2220) (activates)
   PMID 21203998
- pp1ab Nsp3-16_Endoplasmic reticulum (sa2244): level 1 if sa2221 = 1; otherwise 0
   inputs: pp1ab Nsp3-16_Endoplasmic reticulum (sa2221) (activates)
   PMID 21203998
- Orf7a_ER-GOLGI INTERMEDIATE COMPLEX: level 1 if sa1875 = 1; otherwise 0
   inputs: Orf7a_ROUGH ENDOPLASMIC RETICULUM (activates)
   PMID 31226023
- Orf6_ER-GOLGI INTERMEDIATE COMPLEX: level 1 if sa1874 = 1; otherwise 0
   inputs: Orf6_ROUGH ENDOPLASMIC RETICULUM (activates)
   PMID 31226023
- Orf3a_ER-GOLGI INTERMEDIATE COMPLEX: level 1 if sa1873 = 1; otherwise 0
   inputs: Orf3a_ROUGH ENDOPLASMIC RETICULUM (activates)
   PMID 31226023
- Orf8_ER-GOLGI INTERMEDIATE COMPLEX: level 1 if sa1879 = 1; otherwise 0
   inputs: Orf8_ROUGH ENDOPLASMIC RETICULUM (activates)
   PMID 31226023
- Orf9b_ER-GOLGI INTERMEDIATE COMPLEX: level 1 if sa1878 = 1; otherwise 0
   inputs: Orf9b_ROUGH ENDOPLASMIC RETICULUM (activates)
   PMID 31226023
- Orf14_ER-GOLGI INTERMEDIATE COMPLEX: level 1 if sa1877 = 1; otherwise 0
   inputs: Orf14_ROUGH ENDOPLASMIC RETICULUM (activates)
   PMID 31226023
- Orf7b_ER-GOLGI INTERMEDIATE COMPLEX: level 1 if sa1876 = 1; otherwise 0
   inputs: Orf7b_ROUGH ENDOPLASMIC RETICULUM (activates)
   PMID 31226023
- cellular response to exogenous dsRNA_phenotype: level 1 if sa2205 = 1; otherwise 0
   inputs: Nsp15 (activates)
   PMID 28484023
- M (-)ss sgmRNA_rna_DOUBLE-MEMBRANE VESICLE: level 1 if sa2343 = 1; otherwise 0
   inputs: M ds sgmRNA_rna (activates)
- E (-)ss sgmRNA_rna_DOUBLE-MEMBRANE VESICLE: level 1 if sa2344 = 1; otherwise 0
   inputs: E ds sgmRNA_rna (activates)
- S (-)ss sgmRNA_rna_DOUBLE-MEMBRANE VESICLE: level 1 if sa2345 = 1; otherwise 0
   inputs: S ds sgmRNA_rna (activates)
- Orf7a (-)ss sgmRNA_rna_DOUBLE-MEMBRANE VESICLE: level 1 if sa2346 = 1; otherwise 0
   inputs: Orf7a ds sgmRNA_rna (activates)
- Orf6 (-)ss sgmRNA_rna_DOUBLE-MEMBRANE VESICLE: level 1 if sa2347 = 1; otherwise 0
   inputs: Orf6 ds sgmRNA_rna (activates)
- Orf3a (-)ss sgmRNA_rna_DOUBLE-MEMBRANE VESICLE: level 1 if sa2348 = 1; otherwise 0
   inputs: Orf3a ds sgmRNA_rna (activates)
- Orf8 (-)ss sgmRNA_rna_DOUBLE-MEMBRANE VESICLE: level 1 if sa2349 = 1; otherwise 0
   inputs: Orf8 ds sgmRNA_rna (activates)
- Orf9b (-)ss sgmRNA_rna_DOUBLE-MEMBRANE VESICLE: level 1 if sa2350 = 1; otherwise 0
   inputs: Orf9b ds sgmRNA_rna (activates)
- Orf14 (-)ss sgmRNA_rna_DOUBLE-MEMBRANE VESICLE: level 1 if sa2351 = 1; otherwise 0
   inputs: Orf14 ds sgmRNA_rna (activates)
- Orf7b (-)ss sgmRNA_rna_DOUBLE-MEMBRANE VESICLE: level 1 if sa2352 = 1; otherwise 0
   inputs: Orf7b ds sgmRNA_rna (activates)
- (-)ss gRNA_rna_DOUBLE-MEMBRANE VESICLE: level 1 if sa2342 = 1; otherwise 0
   inputs: ds gRNA_rna (activates)
- Orf7b (-)ss sgmRNA_rna_EPITHELIAL CELL: level 1 if sa2328 = 1 and csa410 = 1; otherwise 0
   inputs: (-)ss gRNA_rna_EPITHELIAL CELL (activates), Replication transcription complex_complex (activates)
   PMID 8830530
- ds gRNA_rna: level 1 if sa2328 = 1 and csa410 = 1; otherwise 0
   inputs: (-)ss gRNA_rna_EPITHELIAL CELL (activates), Replication transcription complex_complex (activates)
   PMID 22438542
- M ds sgmRNA_rna: level 1 if sa2327 = 1 and csa410 = 1; otherwise 0
   inputs: M (-)ss sgmRNA_rna_EPITHELIAL CELL (activates), Replication transcription complex_complex (activates)
   PMID 22438542
- E ds sgmRNA_rna: level 1 if sa2326 = 1 and csa410 = 1; otherwise 0
   inputs: E (-)ss sgmRNA_rna_EPITHELIAL CELL (activates), Replication transcription complex_complex (activates)
   PMID 22438542, PMID 11142
- S ds sgmRNA_rna: level 1 if sa2325 = 1 and csa410 = 1; otherwise 0
   inputs: S (-)ss sgmRNA_rna_EPITHELIAL CELL (activates), Replication transcription complex_complex (activates)
   PMID 22438542, PMID 11142
- Orf7a ds sgmRNA_rna: level 1 if sa2324 = 1 and csa410 = 1; otherwise 0
   inputs: Orf7a (-)ss sgmRNA_rna_EPITHELIAL CELL (activates), Replication transcription complex_complex (activates)
   PMID 22438542
- Orf6 ds sgmRNA_rna: level 1 if sa2323 = 1 and csa410 = 1; otherwise 0
   inputs: Orf6 (-)ss sgmRNA_rna_EPITHELIAL CELL (activates), Replication transcription complex_complex (activates)
   PMID 22438542
- Orf3a ds sgmRNA_rna: level 1 if sa2322 = 1 and csa410 = 1; otherwise 0
   inputs: Orf3a (-)ss sgmRNA_rna_EPITHELIAL CELL (activates), Replication transcription complex_complex (activates)
   PMID 22438542
- Orf8 ds sgmRNA_rna: level 1 if sa2321 = 1 and csa410 = 1; otherwise 0
   inputs: Orf8 (-)ss sgmRNA_rna_EPITHELIAL CELL (activates), Replication transcription complex_complex (activates)
   PMID 22438542
- Orf9b ds sgmRNA_rna: level 1 if sa2320 = 1 and csa410 = 1; otherwise 0
   inputs: Orf9b (-)ss sgmRNA_rna_EPITHELIAL CELL (activates), Replication transcription complex_complex (activates)
   PMID 22438542
- Orf14 ds sgmRNA_rna: level 1 if sa2319 = 1 and csa410 = 1; otherwise 0
   inputs: Orf14 (-)ss sgmRNA_rna_EPITHELIAL CELL (activates), Replication transcription complex_complex (activates)
   PMID 22438542
- Orf7b ds sgmRNA_rna: level 1 if sa2318 = 1 and csa410 = 1; otherwise 0
   inputs: Orf7b (-)ss sgmRNA_rna_EPITHELIAL CELL (activates), Replication transcription complex_complex (activates)
   PMID 22438542
- N ds sgmRNA_rna: level 1 if sa2353 = 1 and csa410 = 1; otherwise 0
   inputs: N  (-)ss sgmRNA_rna (activates), Replication transcription complex_complex (activates)
   PMID 22438542
- N (-)ss sgmRNA_rna: level 1 if sa2354 = 1; otherwise 0
   inputs: N ds sgmRNA_rna (activates)
- Host translation_phenotype_EPITHELIAL CELL (sa2358): level 1 if sa2356 = 1; otherwise 0
   inputs: Nsp1_EPITHELIAL CELL (sa2356) (activates)
   PMID 23035226
- Nsp6_Endoplasmic reticulum (sa2367): level 1 if sa2224 = 1 and sa2366 = 1; otherwise 0
   inputs: pp1a Nsp6-11 (activates), Nsp5_EPITHELIAL CELL (sa2366) (activates)
   PMID 11907209
- (-)ss gRNA_rna_EPITHELIAL CELL: level 1 if sa1675 = 1 and csa410 = 1; otherwise 0
   inputs: (+)ss gRNA_rna_EPITHELIAL CELL (sa1675) (activates), Replication transcription complex_complex (activates)
   PMID 22438542